Reaction: ATP + Coenzyme A + 2-Furoate <-> Diphosphate + AMP + 2-Furoyl-CoA (SABIO-RK)
Pathways: Furfural degradation; Metabolic pathways; Microbial metabolism in diverse environments
KEGG Reaction: R02986